Reaction: 1,2-Diacyl-sn-glycerol(16:0/20:5(5Z,8Z,11Z,14Z,17Z)) (MNXM1091517) + CDP-choline (MNXM1103046) = Phosphatidylcholine(16:0/20:5(5Z,8Z,11Z,14Z,17Z)) (MNXM1093729) + CMP (MNXM1103302)
Not balanced or not checked.
Compounds:
- 1,2-Diacyl-sn-glycerol(16:0/20:5(5Z,8Z,11Z,14Z,17Z)) (MNXM1091517; biggM:12dgr160205n3)
- CDP-choline (MNXM1103046; chebi:58779), C14H25N4O11P2, charge -1, SMILES C[N+](C)(C)CCOP(=O)([O-])OP(=O)([O-])OC[C@H]1O[C@@H](N2C=CC(N)=NC2=O)[C@H](O)[C@@H]1O
- Phosphatidylcholine(16:0/20:5(5Z,8Z,11Z,14Z,17Z)) (MNXM1093729; biggM:pc160205n3)
- CMP (MNXM1103302; chebi:60377), C9H12N3O8P, charge -2, SMILES NC1=NC(=O)N([C@@H]2O[C@H](COP(=O)([O-])[O-])[C@@H](O)[C@H]2O)C=C1

The same reaction in each source database:
- BiGG: CMP C9H12N3O8P + H+ + Phosphatidylcholine(16:0/20:5(5Z,8Z,11Z,14Z,17Z)) = CDPcholine C14H25N4O11P2 + 1,2-Diacyl-sn-glycerol(16:0/20:5(5Z,8Z,11Z,14Z,17Z))

Names: CDP-choline: diacylglycerol choline phosphotransferase (16:0/20:5(5Z,8Z,11Z,14Z,17Z))

Source identifiers: BiGG CHOPT_PALM_EPA_c
MetaNetX MNXR155274
